Candidate Homo sapiens genes, from OCR of the figure and alias matching: CTAA1, LNPEP, SERPINB6, HACD1, CAP1, SORBS1, BRD4, CAP2, NPS, SERPINA5, ATP8A2, SMC3

Caption: Schematic illustration on the proposed signaling pathway linking between the cancer and I/R cardiac injury
Paper: Tumor Extracellular Vesicles Aggravate Mitochondrial Damage in Myocardial Ischemia/Reperfusion Injury. Zhongting Mei, et al. Adv Sci (Weinh). 2025 Sep;12(35). PMC12462958, F9
Pathway figure: Tumor Extracellular Vesicles Aggravate Mitochondrial Damage in Myocardial Ischemia/Reperfusion Injury
